Geranylgeranyltransferase II (GGTase II)
Organism: Saccharomyces cerevisiae S288C
Source: CYC2008 curated catalogue

Subunits:
- BET2
- BET4

Method: Co-purification
References: PMID 8756702